EEA1 (early endosome antigen 1)
Homo sapiens, PhosphoSitePlus regulatory sites

Protein type: C2H2-type zinc finger protein; Vesicle
UniProt: Q15075

Modified sites with a known effect (1):
- T1392 phosphorylation: CSAKNALtPSSKKPV | domain FYVE | function: activity, induced; intracellular localization | note: Phosphorylation required for efficient binding to endosome membranes.  Aspartate mutation can restore EEA1 fusion activity in the absence of p38a. | PMID 16138080
